A compound

Properties:
  Formula: C38H56O4
  Exact mass: 576.4179
  Mol weight: 576.85

Reactions:
  S-Adenosyl-L-methionine + 3-Hexaprenyl-4,5-dihydroxybenzoate <=> S-Adenosyl-L-homocysteine + this compound + H+ (R04711, EC 2.1.1.114)
  this compound <=> 2-Hexaprenyl-6-methoxyphenol + CO2 (R06866, EC 4.1.1.130)

Classification:
  Lipids > PR  Prenol lipids > PR02 Quinones and hydroquinones > PR0201 Ubiquinones

The compound described above: 3-Hexaprenyl-4-hydroxy-5-methoxybenzoate
KEGG compound C05313

Cross-references:
  PubChem: 7695
  ChEBI: 16835
  LIPIDMAPS: LMPR02010044
  NIKKAJI: J2.755.454G
